Increase, DNA strand breaks leads to Increase, Cell cycle disruption
Key event relationship 3480, AOP-Wiki
Upstream event: Increase, DNA strand breaks
Downstream event: Increase, Cell cycle disruption

Part of:
- Increase in reactive oxygen species leading to growth inhibition via oxidative DNA damage and cell cycle disruption (AOP 324)
- Excessive reactive oxygen species leading to growth inhibition via oxidative DNA damage (AOP 602)